Reaction: beta-D-fructose 6-phosphate (MNXM1107898) + glyceraldehyde 3-phosphate (MNXM1372044) = D-xylulose 5-phosphate (MNXM186) + 2 H(+) (MNXM1) + D-erythrose 4-phosphate (MNXM258)
Mass and charge balanced.
Compounds:
- beta-D-fructose 6-phosphate (MNXM1107898; chebi:57634), C6H11O9P, charge -2, SMILES O=P([O-])([O-])OC[C@H]1O[C@](O)(CO)[C@@H](O)[C@@H]1O
- glyceraldehyde 3-phosphate (MNXM1372044; chebi:17138), C3H7O6P, charge 0, SMILES O=CC(O)COP(=O)(O)O
- D-xylulose 5-phosphate (MNXM186; chebi:57737), C5H9O8P, charge -2, SMILES O=C(CO)[C@@H](O)[C@H](O)COP(=O)([O-])[O-]
- H(+) (MNXM1; mnx:PROTON), H, charge 1, SMILES [H+]
- D-erythrose 4-phosphate (MNXM258; chebi:16897), C4H7O7P, charge -2, SMILES O=C[C@H](O)[C@H](O)COP(=O)([O-])[O-]

The same reaction in each source database:
- BiGG: D-Erythrose 4-phosphate + D-Xylulose 5-phosphate = Glyceraldehyde 3-phosphate + D-Fructose 6-phosphate
- BiGG: D-Fructose 6-phosphate + Glyceraldehyde 3-phosphate = D-Erythrose 4-phosphate + D-Xylulose 5-phosphate

Names: Transketolase 2; Transketolase; Transketolase,glycosomal; transketolase
EC numbers: 2.2.1.1 (transketolase)
Source identifiers: BiGG TKL2_h, BiGG TKT2, BiGG TKT2g
MetaNetX MNXR146555
